Pathway figure: Schema presented the mechanism through which NOTCH1 aerobic glycolysis and signaling in PC cells were modulated by MACC1-AS1
Paper: Long non-coding RNA MACC1-AS1 promoted pancreatic carcinoma progression through activation of PAX8/NOTCH1 signaling pathway. Chen Qi, et al. J Exp Clin Cancer Res. 2019;38:344. PMC6686482, F7
Text mining of the figure suggests these Homo sapiens genes: MACC1-AS1, PAX8, NOTCH1, MMP9
